uroporphyrinogen III methyltransferase / synthase
KEGG ortholog K13543
Symbol: hemDX
EC: 2.1.1.107, 4.2.1.75

Reactions catalysed
  Hydroxymethylbilane <=> Uroporphyrinogen III + H2O (R03165)
  2 S-Adenosyl-L-methionine + Uroporphyrinogen III <=> 2 S-Adenosyl-L-homocysteine + Precorrin 2 (R03194)

Pathways
  Porphyrin metabolism (map00860)
  Metabolic pathways (map01100)
  Biosynthesis of secondary metabolites (map01110)
  Microbial metabolism in diverse environments (map01120)
  Biosynthesis of cofactors (map01240)

Modules
  Heme biosynthesis, plants and bacteria, glutamate => heme (M00121)
  Siroheme biosynthesis, glutamyl-tRNA => siroheme (M00846)

Functional classification
  Enzymes > 2. Transferases > 2.1  Transferring one-carbon groups > 2.1.1  Methyltransferases > 2.1.1.107  uroporphyrinogen-III C-methyltransferase
  Enzymes > 4. Lyases > 4.2  Carbon-oxygen lyases > 4.2.1  Hydro-lyases > 4.2.1.75  uroporphyrinogen-III synthase

Cross-references
  COG: COG2959 COG1587
  GO: 0004851 0004852
